# allatostatin A receptor
KEGG ortholog K04233
Symbol: ASTA-R

Functional classification:
KEGG Orthology (KO) > Brite Hierarchies > Protein families: signaling and cellular processes > G protein-coupled receptors
G protein-coupled receptors > Rhodopsin family > Peptide > Galanin

Genes in model organisms:
Drosophila melanogaster (fruit fly): AstA-R2, AstA-R1

Cross-references:
GO: 0008261

References:
Secher T et al. Molecular cloning of a functional allatostatin gut/brain receptor and an allatostatin preprohormone from the silkworm Bombyx mori. J Biol Chem 276:47052-60 (2001) doi:10.1074/jbc.M106675200
